Proposed metabolic pathways for central carbon and nitrogen metabolism in Y88 during glucose growth, based on protein identifications (dark gray ovals) and the presence of their corresponding genes in the Y88 genome
Proteomic Phenotyping of Novosphingobium nitrogenifigens Reveals a Robust Capacity for Simultaneous Nitrogen Fixation, Polyhydroxyalkanoate Production, and Resistance to Reactive Oxygen Species. Anne-Marie Smit, et al. Appl Environ Microbiol. 2012 Jul;78(14):4802-4815. PMC3416387, Fig 5

Schematic representation of proposed metabolic pathways for central carbon and nitrogen metabolism in Y88 during glucose growth, based on protein identifications (dark gray ovals) and the presence of their corresponding genes in the Y88 genome. Additional pathways of potential interest for possible metabolic engineering of desired products are also included (pink and blue boxes). Proteins that we identified that may be useful in these pathways are shown in these boxes. Acronyms for proteins not identified but encoded by genes present in the Y88 genome and required for the functional pathway depicted are included (light gray ovals) as are previously hypothetical proteins (purple ovals) that we identified in our experiments which we predict are associated with nitrogen fixation. Locus tags and full protein names corresponding to protein acronyms appearing in the figure are listed in and in Table S3 in the supplemental material. Additional acronyms/abbreviations not listed in and in Table S3 are as follows: AKG, alpha-ketoglutarate; beta-HBCoA, 3-hydroxybutyryl coenzyme A; Cit, citrate; CoA, coenzyme A; DD (E3), dihydrolipoyl dehydrogenase (E3); DT (E2), dihydrolipoyl transacetylase (E2); EPS, exopolysaccharide; EINtr (PtsP), PTS system nitrogen regulatory enzyme I encoded by ptsP; EIIA, PTS system enzyme IIA component; EIIBC (fruc-like), PTS system fructose-specific enzyme IIBC components; EIINtr (PtsN), PTS system nitrogen regulatory enzyme II encoded by ptsN; F6P, fructose 6-phosphate; FBP, fructose 1,6-bisphosphate; FUM, fumarate; GLN, glutamine; G1P, glucose 1-phosphate; G3P, glyceraldehyde 3-phosphate; G6P, glucose 6-phosphate; ISC, isocitrate; KDPG, 2-keto-3-deoxyphosphogluconate; MAL, malate; N2ase, nitrogenase; GLU, glutamate; OAA, oxaloacetate; PDHc, pyruvate dehydrogenase complex; PEP, phosphoenolpyruvate; PK2, pyruvate kinase 2; PTS, phosphoenolpyruvate-sugar phosphotransferase system; SUC, succinate; TCA, tricarboxylic acid cycle; UGal, UDP-galactose; UGlu, UDP-glucose; 2PG, 2-phosphoglycerate; 3PG, 3-phosphoglycerate; and 6-PG, 6-phosphogluconate.

Automatic matches of the figure's words to Homo sapiens gene names (unchecked): G6PD, EDA, GAPDH, HBD, CIT, MAL, FH, SDHB, NIFK, PTS
